Adipoq: innate immunity interactions
Curated in InnateDB. Organism: Mus musculus.

- Adipoq interacts with Cebpa (physical association; Adipoq dna). chromatin immunoprecipitation assay, fibroblast, embryonic fibroblast cell line, PMID 16461934
- Adipoq interacts with Cebpb (physical association; Adipoq dna). chromatin immunoprecipitation assay, fibroblast, embryonic fibroblast cell line, PMID 16461934
- Adipoq interacts with Cebpd (physical association; Adipoq dna). chromatin immunoprecipitation assay, fibroblast, embryonic fibroblast cell line, PMID 16461934
- Adipoq interacts with Foxo1 (physical association; Adipoq dna). chromatin immunoprecipitation assay, fibroblast, embryonic fibroblast cell line, PMID 24291305